Organism: Homo sapiens

Regulation collected from pathway and interaction resources:
1. ATR (Serine/threonine-protein kinase ATR) acts on [this gene product] [SPIKE; PMID 17478428]
2. MAPK1 (Mitogen-activated protein kinase 1) acts on [this gene product] [PhosphoSite; PMID 24049075]
3. Signalling regulators without a cited paper, each acts on [this gene product]: MAPK3 [PhosphoSite, iPTMnet]
4. Signalling regulators without a cited paper, each inhibits [this gene product]: TSG101 [Wang]
5. Phosphorylation at Ser986 by MAPK3 [PhosphoSite]; MAPK1 [PhosphoSite]
6. Binding partners, no direction known: ABL1 [DOMINO, SPIKE; PMID 17474147]; AR [HPRD, SPIKE; PMID 12218053, 16713569]; CDK19 [HINT, SPIKE; PMID 32707033, 33961781, 35271311, 17145710]; FYN [DOMINO, SPIKE; PMID 17474147]; HNF4A [HPRD, SPIKE; PMID 12101254, 12089346]; MED1 [HINT, HPRD, SPIKE; PMID 20098423, 33958484, 33961781, 35271311, 15175163, 17145710]; MED10 [HINT, SPIKE; PMID 14576168, 15175163, 24882805, 33707221, 33902107, 33958484, 33961781, 35271311, 36201575, 17145710]; MED15 [HINT, SPIKE; PMID 24882805, 33707221, 33958484, 35271311, 36201575, 17145710]; MED16 [HINT, SPIKE; PMID 24882805, 33707221, 33958484, 35271311, 36201575, 17145710]; MED17 [HINT, SPIKE; PMID 33707221, 33902107, 33958484, 33961781, 35271311, 36201575, 17145710]; MED18 [HINT, SPIKE; PMID 33961781, 35271311, 17145710]; MED19 [HINT, SPIKE; PMID 14576168, 15175163, 21729782, 33707221, 33902107, 33958484, 33961781, 35271311, 36201575, 17145710]; MED20 [HINT, SPIKE; PMID 25281560, 33707221, 33902107, 33958484, 33961781, 35271311, 36201575, 17145710]; MED21 [HINT, SPIKE; PMID 33707221, 33902107, 33958484, 33961781, 35271311, 36201575, 17145710]; MED22 [HINT, SPIKE; PMID 33961781, 35271311, 17145710]; MED23 [HINT, IntAct, SPIKE; PMID 24882805, 25281560, 33958484, 33961781, 35271311, 36201575, 17145710]; MED24 [HINT, IntAct, SPIKE; PMID 24882805, 33961781, 35271311, 17145710]; MED25 [HINT, IntAct; PMID 24882805, 25792360, 35271311]; MED26 [HINT, SPIKE; PMID 15175163, 21729782, 33958484, 35271311, 36201575, 17145710]; MED27 [HINT, SPIKE; PMID 33707221, 33902107, 33958484, 35271311, 36201575, 17145710]; MED29 [HINT, HPRD, SPIKE; PMID 15175163, 33707221, 33958484, 33961781, 35271311, 36201575, 14576168, 17145710]; MED31 [HINT, SPIKE; PMID 33707221, 33902107, 33958484, 35271311, 36201575, 17145710]; MED4 [HINT, SPIKE; PMID 25281560, 33707221, 33902107, 33958484, 33961781, 35271311, 36201575, 17145710]; MED6 [HINT, SPIKE; PMID 33958484, 35271311, 36201575, 17145710]; MED7 [HINT, SPIKE; PMID 33707221, 33902107, 33958484, 33961781, 35271311, 36201575, 17145710]; MED9 [HINT, HPRD, SPIKE; PMID 14638676, 15175163, 35271311, 17145710]; NCK1 [DOMINO, SPIKE; PMID 17474147]

Intercellular roles and location: intracellular

Target: MED14
Identifier: O60244
Protein name: Mediator of RNA polymerase II transcription subunit 14